SynGO synapse annotation of Pak6
GO-CAM causal activity model. Organism: Mus musculus.
Rationale: The protein co-purifies with post-synaptic densities in a purification scheme starting from juvenile mouse hippocampus, and is identified by mass spectrometry. - The protein is listed in Sup.Table S12 tab "High confidence PSD". 19/09/2018 Pim - Protein mentioned on row 625 of Suppl.Table.12. Experimental description: "juvenile mouse hippocampus"

Annotated activities:
1. activity of Pak6 [cell fractionation, mass spectrometry: PMID 25211037]
   occurs in: postsynaptic density (part of hippocampal formation) [PMID 25211037]

Gene products: Pak6